Dunster2016 - Nondimensional Coagulation Model (BioModels BIOMD0000000925)

Organism: Homo sapiens
Publication: doi:10.1093/imamat/hxw007
Annotated as: GO:0007596

We undertake a mathematical investigation of a model for the generation of thrombin, an enzyme central to haemostatic blood coagulation, as well as to thrombotic disorders, that is the end product of a complicated protein cascade with multiple feedbacks that ensures its production in the right place at the right time. In a laboratory setting, its central role is reflected in thrombin evolution over time being used as a measure of the ability of a patient's blood to clot. Here, we present a model for the generation of thrombin (based on earlier work) and analyse it using the method of matched asymptotic expansions to derive a sequence of simplified models that characterize the roles of distinct interactions over various timescales. In particular, we are able through the asymptotic analysis to provide simplified models that are an excellent substitute for the full model (capturing the explosive growth and decay of thrombin) and approximations for the key experimental measurements used to describe thrombin's characteristic evolution over time. The asymptotic results are validated against numerical simulations.

Compartments: compartment (size 1)

Species
- Factor Xa: symbol Factor_Xa; initial 0
- Thrombin (IIa): symbol Thrombin__IIa; initial 0
- Factor V: symbol Factor_V; initial 3
- Factor Va: symbol Factor_Va; initial 0
- APC: initial 0
- VInactive: initial 0
- Prothrombinase (Va:Xa): symbol Prothrombinase__Va_Xa; initial 0
- Prothrombin (II): symbol Prothrombin__II; initial 17
- Xa:L: symbol Xa_L; initial 0; fixed
- Va:Xa:L: symbol Va_Xa_L; initial 0; fixed
- Protein C: symbol Protein_C; initial 92
- Inactive protein C: symbol Inactive_protein_C; initial 0
- Fibrin: initial 0
- Fibrinogen: initial 5
- Inactive Thrombin: symbol Inactive_Thrombin; initial 0
- Factor Xi: symbol Factor_Xi; initial 0

Reactions
1. Reaction for Generation of Xa: (nothing) => Factor Xa
   rate = compartment * Rate_Law_for_reaction_for_generation_of_Xa_1(time, gamma1a, k1a)
2. Reaction for Generation of Va: (nothing) => Factor Va
   modifiers: Thrombin (IIa), Factor V, Fibrinogen, Factor Xa, Prothrombin (II), Prothrombinase (Va:Xa)
   rate = compartment * Rate_law_reaction_for_generation_of_Va_1(Factor_V, Factor_Va, Factor_Xa, Fibrinogen, Prothrombin__II, Prothrombinase__Va_Xa, Thrombin__IIa, k2am, k2b, k3b, q3a)
3. Reaction for Inactivation of Xa: Factor Xa => (nothing)
   rate = compartment * k1b * Factor_Xa
4. Reaction for Inactivation of Va: Factor Va => VInactive
   modifier: APC (raises the rate)
   rate = compartment * Rate_Law_for_reaction_for_Inactivation_of_Va(APC, Factor_Va)
5. Reaction for Formation of Prothrombinase: Factor Xa => (nothing)
   modifiers: Factor Va (raises the rate), APC (lowers the rate), Prothrombinase (Va:Xa) (lowers the rate)
   rate = compartment * Rate_Law_for_reaction_for_formaation_of_prothrombinase_1(APC, Factor_Va, Factor_Xa, Prothrombinase__Va_Xa, k3a, k3c)
6. Reaction for Inactivation of prothrombinase_1: Prothrombinase (Va:Xa) => (nothing)
   modifiers: Factor Xa, Factor Va
   rate = compartment * Rate_Law_for_reaction_for_Inactivation_of_prothrombinase_1_1(Factor_Va, Factor_Xa, Prothrombinase__Va_Xa, k3b, q3a)
7. reaction for Inactivation of prothrombinase_2: Prothrombinase (Va:Xa) => VInactive
   modifier: APC (raises the rate)
   rate = compartment * Rate_Law_for_reaction_for_Inactivation_of_prothrombinase_2_1(APC, Prothrombinase__Va_Xa, k3c, q3a)
8. reaction for Generation of thrombin: Prothrombin (II) => Thrombin (IIa)
   modifiers: Xa:L (raises the rate), Factor V (lowers the rate), Va:Xa:L, Thrombin (IIa)
   rate = compartment * Rate_Law_for_reaction_for_Generation_of_thrombin_1_1(Factor_V, Prothrombin__II, Xa_L, q4a)
9. reaction for Generation of protein C: Protein C => APC
   rate = compartment * k5a * Protein_C
10. Reaction for Inactivation of protein C: APC => Inactive protein C
   rate = compartment * k5b * APC
11. reaction for Generation of  Fibrin: Fibrinogen => Fibrin
   rate = compartment * k6 * Fibrinogen
12. Reaction of V Inactivation: Factor V => (nothing)
   modifiers: Thrombin (IIa) (raises the rate), Fibrinogen (lowers the rate), Factor Xa (raises the rate), Prothrombinase (Va:Xa) (lowers the rate)
   rate = compartment * Rate_Law_for_reaction_for_production_of_V_1(Factor_V, Factor_Xa, Fibrinogen, Prothrombinase__Va_Xa, Thrombin__IIa, k2a, k2am, k2b)
13. Reaction for Thrombin Generation: Thrombin (IIa) => Inactive Thrombin
   rate = compartment * Rate_Law_for_reaction_for_thrombin_2_1(Thrombin__IIa)
14. Reaction for Thrombin Inactivation: (nothing) => Thrombin (IIa)
   modifiers: Va:Xa:L (raises the rate), Prothrombin (II) (raises the rate)
   rate = compartment * Rate_Law_for_reaction_for_thrombin_1_1(Prothrombin__II, Va_Xa_L, k4b, k4bm, q4a)
15. Reaction for Prothrombin inactivation: Prothrombin (II) => (nothing)
   modifier: Va:Xa:L (raises the rate)
   rate = compartment * Rate_Law_for_reaction_for_prothrombin_1(Prothrombin__II, Va_Xa_L, k4b, k4bm)
16. Reaction for Inactive Xa production: (nothing) => Factor Xi
   modifiers: Factor Xa (raises the rate), Prothrombinase (Va:Xa) (raises the rate)
   rate = compartment * Rate_Law_for_reaction_for_inactive_Xa__Xi__1(Factor_Xa, Prothrombinase__Va_Xa, k1b, k2a, k3b, q3a)

Rules and equations
- Va_Xa_L = 0.5 * (kb + Ib + Prothrombinase__Va_Xa - ((kb + Ib + Prothrombinase__Va_Xa)^2 - 4 * Ib * Prothrombinase__Va_Xa)^(1 / 2))
- Xa_L = 0.5 * (kx + Ix + Factor_Xa - ((kx + Ix + Factor_Xa)^2 - 4 * Ix * Factor_Xa)^(1 / 2))
- log_time = log10(time) / log10(10) / (log10(10) / log10(10))

Functions
- Rate_Law_for_reaction_for_Generation_of_thrombin_1_1(Factor_V, Prothrombin__II, Xa_L, q4a) = q4a * Xa_L * Prothrombin__II / (Factor_V + 1 + Prothrombin__II)
- Rate_Law_for_reaction_for_production_of_V_1(Factor_V, Factor_Xa, Fibrinogen, Prothrombinase__Va_Xa, Thrombin__IIa, k2a, k2am, k2b) = k2a * Thrombin__IIa * Factor_V / (Factor_V + k2a * k2am * (1 + Fibrinogen)) + k2a * k2b * Factor_Xa * Factor_V / (Factor_V + 1 + Prothrombinase__Va_Xa)
- Rate_Law_for_reaction_for_inactive_Xa__Xi__1(Factor_Xa, Prothrombinase__Va_Xa, k1b, k2a, k3b, q3a) = k1b * Factor_Xa + k2a * k3b / q3a * Prothrombinase__Va_Xa
- Rate_Law_for_reaction_for_formaation_of_prothrombinase_1(APC, Factor_Va, Factor_Xa, Prothrombinase__Va_Xa, k3a, k3c) = k3a * Factor_Xa * Factor_Va - k3c * k3a * APC * Prothrombinase__Va_Xa / (Prothrombinase__Va_Xa + 1)
- Rate_Law_for_reaction_for_Inactivation_of_prothrombinase_2_1(APC, Prothrombinase__Va_Xa, k3c, q3a) = k3c * q3a * APC * Prothrombinase__Va_Xa / (Prothrombinase__Va_Xa + 1)
- Rate_Law_for_reaction_for_generation_of_Xa_1(_Dunster2016___Nondimensional_Coagulation_Model, gamma1a, k1a) = k1a * gamma1a * exp((-gamma1a) * _Dunster2016___Nondimensional_Coagulation_Model)
- Rate_law_reaction_for_generation_of_Va_1(Factor_V, Factor_Va, Factor_Xa, Fibrinogen, Prothrombin__II, Prothrombinase__Va_Xa, Thrombin__IIa, k2am, k2b, k3b, q3a) = Thrombin__IIa * Factor_V / (Factor_V + k2am * (1 + Fibrinogen)) + k2b * Factor_Xa * Factor_V / (Factor_V + 1 + Prothrombin__II) + k3b / q3a * Prothrombinase__Va_Xa - Factor_Xa * Factor_Va
- Rate_Law_for_reaction_for_Inactivation_of_prothrombinase_1_1(Factor_Va, Factor_Xa, Prothrombinase__Va_Xa, k3b, q3a) = k3b * Prothrombinase__Va_Xa - q3a * Factor_Xa * Factor_Va
- Rate_Law_for_reaction_for_thrombin_2_1(Thrombin__IIa) = Thrombin__IIa
- Rate_Law_for_reaction_for_Inactivation_of_Va(APC, Factor_Va) = APC * Factor_Va / (Factor_Va + 1)
- Rate_Law_for_reaction_for_thrombin_1_1(Prothrombin__II, Va_Xa_L, k4b, k4bm, q4a) = q4a * k4b * Va_Xa_L * Prothrombin__II / (q4a * (Prothrombin__II + k4bm))
- Rate_Law_for_reaction_for_prothrombin_1(Prothrombin__II, Va_Xa_L, k4b, k4bm) = k4b * Va_Xa_L * Prothrombin__II / (Prothrombin__II + k4bm)

Parameters
k1a = 150; gamma1a = 0.77; k1b = 0.19; k2a = 2; k2am = 7.2; k2b = 0.013; k3a = 150; q3a = 1; k3b = 0.038; k3c = 1; k4a = 0.12; q4a = 0.004
k4b = 530; k4bm = 3.6; k5a = 0.0011; k5b = 0.27; k6 = 1500; kx = 385; kb = 0.0005; Ix = 7.69; Ib = 0.05